AraR regulon
Thermotoga naphthophila RKU-10, RegPrecise 3

Biological process: Arabinose utilization
Effector: Arabinose
Regulator family: GntR/Others
Regulator locus tag: Tnap_0905
Regulog: AraR - Thermotogales
Regulator type: Transcription factor
Regulation mode: repressor
Size: 10 genes in 3 operons
Method: comparative genomics reconstruction; positions are relative to the first gene's start codon

Regulated operons:
Operon araE
  Sites: ATAAAAGTACGTACCTTTAT at -150 (score 6.5); CCATCGGTACGTACCGTTAT at -48 (score 4.7)
  araE (Tnap_0907): Predicted arabinosides or arabinose ABC transport system, substrate-binding protein
Operon araA
  Sites: ATAACGGTACGTACCGATGG at -164 (score 4.7); ATAAAGGTACGTACTTTTAT at -62 (score 6.5)
  araA (Tnap_0906): L-arabinose isomerase (EC 5.3.1.4)
Operon glsA-abfA-araM-Tnap_0913-Tnap_0914-araD-araB-araW
  Sites: TATAATGTACGTACCTATCA at -56 (score 4.9); GATAATATACGTACCTAAAT at -55 (score 5)
  glsA (Tnap_0910): Putative glycosyl hydrolase of unknown function (DUF1680)
  abfA (Tnap_0911): Alpha-N-arabinofuranosidase (EC 3.2.1.55)
  araM (Tnap_0912): L-arabinose-specific 1-epimerase (mutarotase)
  Tnap_0913: predicted arabinose ABC transporter, sugar-binding protein
  Tnap_0914: predicted arabinose ABC transporter, permease component
  araD (Tnap_0915): L-ribulose-5-phosphate 4-epimerase (EC 5.1.3.4)
  araB (Tnap_0916): Ribulokinase (EC 2.7.1.16)
  araW (Tnap_0917): Predicted glycerol-1-phosphate dehydrogenase, arabinose operon
